Pathway figure: The AMPK/mTOR signaling pathway in TNBC tumor growth and progression
Paper: AMP-activated protein kinase: a potential therapeutic target for triple-negative breast cancer. Wei Cao, et al. Breast Cancer Res. 2019;21:29. PMC6385460, F1
Automatic matches of the figure's words to Homo sapiens gene names (unchecked): MLST8, MTOR, ULK1, EGFR, STAT3, SRC

Caption: Schematic illustration of the AMPK/mTOR signaling pathway in TNBC tumor growth and progression. mTORC1 comprises mTOR, mammalian lethal with sec-13 protein 8 (mLST8), and regulatory-associated protein of mammalian target of rapamycin (RAPTOR). mTORC1 is activated by growth factors, nutrients (amino acids), and cellular energy. It stimulates anabolic processes, including protein and nucleotide synthesis via ribosomal protein S6 kinase (S6K), eukaryotic translation initiation factor 4E (eIF4E)-binding protein 1 (4E-BP1), and hinders catabolic processes, such as autophagy, through Unc-51-like kinase 1 (ULK1). mTORC2 consists of mTOR, mLST8, mammalian stress-activated map kinase-interacting protein 1 (mSIN1), and rapamycin-insensitive companion of mTOR (RICTOR) and is activated by growth factors. mTORC2 activates the AGC kinase family members Akt, serum/glucocorticoid-regulated kinase (SGK), and protein kinase C (PKC). mTORC1 and mTORC2 are commonly activated in human cancers. AMPK activation inhibits mTORC1; however, the effect on mTORC2/Akt is not completely clear. Moreover, AMPK activation represses expression of EGFR, cyclin D1, and cyclin E and phosphorylation of MAPK, Src, and STAT3
